Olfr1152 (MGI:MGI:3030986)
Organism: Mus musculus
Type: Gene Ontology causal activity model

Annotated activities:
- Or5w19 acts causally upstream of or within sensory perception of smell [sequence alignment: PMID 14611657]
- Or5w19 acts causally upstream of or within G protein-coupled receptor signaling pathway [sequence alignment: PMID 14611657]
- Or5w19 has olfactory receptor activity [sequence alignment: PMID 14611657]
Other statements:
- Or5w19 (located in membrane) [sequence alignment: PMID 14611657]